Candidate Homo sapiens genes, from OCR of the figure and alias matching: BDH1, BAD

Caption: Ethanol and n-butanol pathways comparison. a, b The cofactor specificity of the original ethanol pathway and variant ethanol pathway, respectively; c, d the cofactor specificity of the original n-butanol pathway and the variant n-butanol pathway, respectively
Paper: Metabolic engineering of Clostridium thermocellum for n-butanol production from cellulose. Liang Tian, et al. Biotechnol Biofuels. 2019;12:186. PMC6652007, F4
Pathway figure: Ethanol and n-butanol pathways comparison
